DNAJB4: pathway-derived functional interactions
Reactome functional interaction network. Organism: Homo sapiens.

- DNAJB4 is acted on by [expression control] EP300, MAFK, SMARCA4, TAF7.